Relations of Homo sapiens IGFL3 in Comparative Toxicogenomics Database, through Pathway Commons
This database curates links between chemicals and genes. Its gene-to-gene pairs are inferred by rule, often only because both genes are linked to the same chemical, so the cited papers may not show a direct effect.

IGFL3 is affected by Arsenic [PMID 32525701]; CGP 52608 [PMID 28238834]; CH-223191 [PMID 28655636]; atrazine [PMID 22378314]; benzo[a]pyrene [PMID 27901495]; cisplatin [PMID 27392435]; sodium arsenite [PMID 29301061].
IGFL3 is in a complex with RORA.